ZNF513
Organism: Homo sapiens
Identifier: Q8N8E2
Protein name: Zinc finger protein 513

Regulation collected from pathway and interaction resources:
1. E2F4 (Transcription factor E2F4) regulates transcription of ZNF513 [HTRIdb; PMID 17531812]

Intercellular roles and location: intracellular